Reaction: ATP + 6-Aminoglucono-1,5-lactone <-> ADP + 6-Aminoglucose 1-phosphate (SABIO-RK)